Mir544 (MGI:MGI:3718547)
Organism: Mus musculus
Type: Gene Ontology causal activity model

Annotated activities:
- Mir544 acts causally upstream of or within cellular response to leukemia inhibitory factor [expression pattern: PMID 20439489]
- Mir544 acts causally upstream of or within cellular response to phenylalanine [expression pattern: PMID 26822703]